iEcolC_1368: Pyruvate Metabolism
Organism: Escherichia coli ATCC 8739
11 reactions and 39 genes.

1. Acetyl-CoA synthetase (ACS), EC 6.2.1.1
   Acetate + ATP + CoA -> Acetyl-CoA + AMP + Diphosphate  (cytosol)
   Genes: EcolC_3958

2. Acetaldehyde dehydrogenase (acetylating) (ACALD), EC 1.2.1.10
   Acetaldehyde + CoA + NAD+ <-> Acetyl-CoA + H+ + NADH  (cytosol)
   Genes: EcolC_3274 or EcolC_2387

3. Pyruvate synthase (POR5)
   CoA + 2 Flavodoxin semi oxidized + Pyruvate <-> Acetyl-CoA + CO2 + 2 Flavodoxin reduced + H+  (cytosol)
   Genes: (EcolC_2972 and EcolC_2278) or (EcolC_0814 and EcolC_2278)

4. Phosphotransacetylase (PTAr), EC 2.3.1.8
   Acetyl-CoA + Phosphate <-> Acetyl phosphate + CoA  (cytosol)
   Genes: EcolC_1355 or EcolC_1219

5. Acetate kinase (ACKr), EC 2.7.2.15, 2.7.2.1
   Acetate + ATP <-> Acetyl phosphate + ADP  (cytosol)
   Genes: EcolC_0583 or EcolC_1356 or EcolC_1783

6. Alcohol dehydrogenase (ethanol) (ALCD2x), EC 1.1.1.71, 1.1.1.1
   Ethanol + NAD+ <-> Acetaldehyde + H+ + NADH  (cytosol)
   Genes: EcolC_2179 or EcolC_2387 or EcolC_3269

7. Oxaloacetate decarboxylase (OAADC), EC 4.1.1.3, 1.1.1.38, 1.1.1.40
   H+ + Oxaloacetate -> CO2 + Pyruvate  (cytosol)
   Genes: EcolC_1782

8. Pyruvate formate lyase (PFL), EC 2.3.1.54
   CoA + Pyruvate -> Acetyl-CoA + Formate  (cytosol)
   Genes: (EcolC_2694 and EcolC_2693) or (EcolC_2694 and EcolC_0584) or (EcolC_4065 and EcolC_4064) or ((EcolC_2694 and EcolC_2693) and EcolC_1098)

9. Formate-hydrogen lyase (FHL)
   Formate + H+ -> CO2 + Hydrogen  (cytosol)
   Genes: (EcolC_3948 and (EcolC_1195 and EcolC_1194 and hyfC and EcolC_1192 and EcolC_1191 and EcolC_1190 and EcolC_1189 and EcolC_1188 and EcolC_1187 and EcolC_1186)) or (EcolC_3948 and (EcolC_0993 and EcolC_0992 and EcolC_0991 and EcolC_0990 and EcolC_0989 and EcolC_0988)) Closed in the default model.

10. D-lactate dehydrogenase (LDH_D), EC 1.1.1.28
   D-Lactate + NAD+ <-> H+ + NADH + Pyruvate  (cytosol)
   Genes: EcolC_1514 or EcolC_2275

11. Pyruvate flavodoxin oxidoreductase (PFOR), EC 1.2.7.-, 1.2.7.1
   CoA + Flavodoxin (oxidized) - obsolete + H+ + Pyruvate -> Acetyl-CoA + CO2 + Flavodoxin (reduced) - obsolete  (cytosol)
   Genes: (EcolC_2972 and EcolC_2278) or (EcolC_0814 and EcolC_2278)

Genes: EcolC_3958, EcolC_2179, EcolC_2387, EcolC_3269, EcolC_3274, EcolC_0583, EcolC_1356, EcolC_1783, EcolC_3948, EcolC_1195, EcolC_1194, hyfC, EcolC_1192, EcolC_1191, EcolC_1190, EcolC_1189, EcolC_1188, EcolC_1187, EcolC_1186, EcolC_0993, EcolC_0992, EcolC_0991, EcolC_0990, EcolC_0989, EcolC_0988, EcolC_1782, EcolC_2694, EcolC_2693, EcolC_0584, EcolC_4065, EcolC_4064, EcolC_1098, EcolC_2972, EcolC_2278, EcolC_0814, EcolC_1514, EcolC_2275, EcolC_1355, EcolC_1219